Styrene degradation (pathway)

ModelSEED model template for fungi. Each reaction is followed by the functional roles that bring it into a model.

NADPH + O2 + H+ + 3-Hydroxyphenylacetate <=> H2O + NADP + Homogentisate (rxn01823; conditional)
Acrylamide <=> H2O + Vinyl cyanide (rxn03680; conditional)
2 H2O + Vinyl cyanide <=> NH3 + Acrylate (rxn03659; conditional)
Acetyl-CoA + Acrylate <=> Acetate + Acrylyl-CoA (rxn03799; conditional)
Acetate + Lactoyl-CoA <=> Acetyl-CoA + L-Lactate (rxn03798; conditional)
NADH + O2 + H+ + Styrene <=> NAD + Styrene cis-glycol (rxn03717; conditional)
NAD + Styrene cis-glycol <=> NADH + H+ + 3-Vinylcatechol (rxn03655; conditional)
O2 + 3-Vinylcatechol <=> H+ + 2-Hydroxy-6-oxoocta-2,4,7-trienoate (rxn03704; conditional)
  requires: catechol 2,3-dioxygenase (EC 1.13.11.2)
H2O + 2-Hydroxy-6-oxoocta-2,4,7-trienoate <=> H+ + Acrylate + Oxopent-4-enoate (rxn03663; conditional)
NADH + O2 + H+ + 2-Hydroxyphenylacetate <=> H2O + NAD + Homogentisate (rxn03750; conditional)
H2O + Acrylamide => NH3 + Acrylate (rxn03839; conditional)
  requires: Aliphatic amidase amiE (EC 3.5.1.4)
2 H2O + H+ + Benzyl cyanide <=> NH3 + PACT (rxn07645; conditional)
H2O + Benzyl cyanide <=> 2-Phenylacetamide (rxn07644; conditional)